ATP6V0D2
Type: protein
Organism: Homo sapiens
Identifier: Q8N8Y2
Protein name: V-type proton ATPase subunit d 2

Curated causal relations that act on it:
1. TFE3 (Transcription factor E3) increases the expression of ATP6V0D2 by transcriptional regulation (indirect).
  Evidence (PMID 24448649): Overexpression of TFE3 in ARPE-19 cells increased the mRNA abundance of 16 of the 17 genes tested, including those encoding several subunits of the v-ATPase (ATP6V0B1, ATP6V0D1, ATP6V0D2, and ATP6V1C1), lysosomal transmembrane proteins (CD63, CLCN7, CLCN3, LAMP1, and MCOLN1), and lysosomal hydrolases (GAA, GBA, GLA, CTSA, CTSD, CTSF, CTSS, and HEXA) (Fig. 5A). Western blotting confirmed the increase in several lysosomal proteins including LAMP1, RagC (encoded by RRAGC), cathepsin D (encoded by CTSD), and ATP6V1C1 in TFE3-overexpressing cells (fig. S5A).